ALE1, Ale1p (Saccharomyces cerevisiae S288c)

Lipid-related gene in the LIPID MAPS Proteome Database (LMP007254). Gene ID 854346. UniProt Q08548.

Synonyms: LCA1; LPT1; SLC4
EC Number: 2.3.1.23
Biophysicochemical Properties: Kinetic parameters: KM=10 uM for oleoyl-CoA (with lysophosphoethanolamine as cosubstrate); KM=17 uM for palmitoleoyl-CoA (with lysophosphoethanolamine as cosubstrate); KM=0.9 uM for palmitoyl-CoA (with lysophosphoethanolamine as cosubstrate); KM=0.4 uM for myristoyl-CoA (with lysophosphoethanolamine as cosubstrate); KM=49 uM for oleoyl-CoA (with lysophosphocholine as cosubstrate); KM=21 uM for palmitoleoyl-CoA (with lysophosphocholine as cosubstrate); KM=1.8 uM for palmitoyl-CoA (with lysophosphocholine as cosubstrate); KM=5.9 uM for stearoyl-CoA (with lysophosphocholine as cosubstrate); KM=11 uM for arachidonyl-CoA (with lysophosphocholine as cosubstrate); Vmax=38 nmol/min/mg enzyme with oleoyl-CoA as substrate (with lysophosphoethanolamine as cosubstrate); Vmax=44 nmol/min/mg enzyme with palmitoleoyl-CoA as substrate (with lysophosphoethanolamine as substrate); Vmax=3.7 nmol/min/mg enzyme with palmitoyl-CoA as substrate (with lysophosphoethanolamine as substrate); Vmax=1.2 nmol/min/mg enzyme with myristoyl-CoA as substrate (with lysophosphoethanolamine as substrate); Vmax=125 nmol/min/mg enzyme with oleoyl-CoA as substrate (with lysophosphocholine as substrate); Vmax=142 nmol/min/mg enzyme with palmitoleoyl-CoA as substrate (with lysophosphocholine as substrate); Vmax=7.8 nmol/min/mg enzyme with palmitoyl-CoA as substrate (with lysophosphocholine as substrate); Vmax=12 nmol/min/mg enzyme with stearoyl-CoA as substrate (with lysophosphocholine as substrate); Vmax=58 nmol/min/mg enzyme with arachidonyl-CoA as substrate (with lysophosphocholine as substrate); pH dependence: Optimum pH is 6.5-7.5.;
Catalytic Activity: Acyl-CoA + 1-acyl-sn-glycero-3- phosphoethanolamine = CoA + 1,2-diacyl-sn-glycero-3- phosphoethanolamine.
Catalytic Activity: Acyl-CoA + 1-acyl-sn-glycero-3-phosphocholine = CoA + 1,2-diacyl-sn-glycero-3-phosphocholine.
Catalytic Activity: Acyl-CoA + 1-acyl-sn-glycerol 3-phosphate = CoA + 1,2-diacyl-sn-glycerol 3-phosphate.
Function: Membrane-bound O-acyltransferase that mediates the incorporation of unsaturated acyl chains into the sn-2 position of phospholipids. Preferentially acylates lysophosphocholine, but also lysophosphoethanolamine and lysophosphatidylglycerol. {ECO:0000269 PubMed:17652094, ECO:0000269 PubMed:17675291, ECO:0000269 PubMed:17726007, ECO:0000269 PubMed:17996202}.
Similarity: Belongs to the membrane-bound acyltransferase family. {ECO:0000305}.
Subcellular Location: Endoplasmic reticulum membrane; Multi-pass membrane protein. Microsome membrane; Multi-pass membrane protein.
KEGG pathways: Ether lipid metabolism; Glycerolipid metabolism; Glycerophospholipid metabolism; Metabolic pathways
GO function: 1-acylglycerol-3-phosphate O-acyltransferase activity (IMP); 1-acylglycerophosphocholine O-acyltransferase activity (IMP); O-acyltransferase activity (IDA)
GO process: glycerophospholipid biosynthetic process (IMP)
GO component: endoplasmic reticulum (IDA); integral component of membrane (IEA)
Domains: Membrane bound O-acyl transferase, MBOAT